A KEGG ortholog group

Functional classification:
  KEGG Orthology (KO) > Brite Hierarchies > Protein families: genetic information processing > Transcription factors
  Transcription factors > Prokaryotic type > Helix-turn-helix > LysR family

Name of this ortholog: LysR family transcriptional regulator, cell division regulator
KEGG ortholog K21959
Symbol: ftsR

Genes in model organisms:
  Bacillus subtilis subsp. subtilis 168: ftsR

Cross-references:
  COG: COG0583

References:
  Lu Z et al. The LysR-type transcriptional regulator YofA controls cell division through the regulation of expression of ftsW in Bacillus subtilis. J Bacteriol 189:5642-51 (2007) PMID:17526699
